Ras association domain-containing protein 9/10
KEGG ortholog K09856
Symbol: RASSF9_10

[Genes in model organisms]
- Homo sapiens (human): RASSF10, RASSF9
- Drosophila melanogaster (fruit fly): CG13875
